Type: protein
Organism: Homo sapiens

Targets:
- [this protein] up-regulates ECM_synthesis (phenotype). PMID 12778132
- [this protein] up-regulates the activity of A1/b1 integrin (complex) by binding. PMID 35267698
- [this protein] up-regulates the activity of A2/b1 integrin (complex) by binding. PMID 12123670

Regulator: COL4A6
Identifier: Q14031
Protein name: Collagen alpha-6(IV) chain